KLHL3: pathway-derived functional interactions
Reactome functional interaction network. Organism: Homo sapiens.

- KLHL3 is acted on by [catalysis] COPS2, COPS3, COPS4, COPS5, COPS6, COPS7A, COPS7B, COPS8, GPS1.
- KLHL3 is acted on by [expression control] CTCF.
- KLHL3 is functionally linked, without direction, to [same complex, shared input] CAND1, CCDC22, COMMD1, NEDD8, UBE2M.
- KLHL3 is functionally linked, without direction, to [same complex] CUL3, RBX1.